Metabolic Profiling Study of Realgar-Induced Acute Kidney Injury in Mice
A Metabolic Profiling Study of Realgar-Induced Acute Kidney Injury in Mice. Sheng Zhang, et al. Front Pharmacol. 2021;12:706249. PMC8419260, F7

The integrated metabolic pathway related to Realgar-induced acute kidney injury. Upward arrows indicate elevated levels after exposure to Realgar, and conversely, downward arrows indicate decreased levels after exposure to Realgar.
